CDC4 (SGD:S000001885)
GO-CAM causal activity model. Organism: Saccharomyces cerevisiae S288C.

Annotated activities:
- CDC4 acts in SCF-dependent proteasomal ubiquitin-dependent protein catabolic process [direct assay: PMID 9346239]
- CDC4 acts in ubiquitin-dependent protein catabolic process [direct assay: PMID 9346238]
- CDC4 acts in protein ubiquitination (input STE7) [direct assay: PMID 23645675]
- CDC4 acts in G2/M transition of mitotic cell cycle [mutant phenotype: PMID 10409741]
- CDC4 acts in meiotic cell cycle [mutant phenotype: PMID 328339]
- CDC4 acts in G1/S transition of mitotic cell cycle [mutant phenotype: PMID 10409741]
- CDC4 has phosphoserine residue binding; input ECO1 [direct assay: PMID 23314252]
- CDC4 has ubiquitin binding [direct assay: PMID 21070969]
Other statements:
- CDC4 (contributes to ubiquitin protein ligase activity (input ASH1)) [mutant phenotype: PMID 21098119]
- CDC4 (contributes to ubiquitin protein ligase activity) [direct assay: PMID 9346238]
- CDC4 (contributes to ubiquitin-protein transferase activity) [direct assay: PMID 9346239]
- CDC4 (located in nuclear matrix) [direct assay: PMID 2244914]
- CDC4 (located in nucleus) [direct assay: PMID 11080155]
- CDC4 (part of SCF ubiquitin ligase complex) [physical interaction: PMID 9346239]
- CDC4 (part of nuclear SCF ubiquitin ligase complex) [direct assay: PMID 11080155]